Pathway figure: New insight into arginine and tryptophan metabolism in macrophage activation during tuberculosis
Paper: New insight into arginine and tryptophan metabolism in macrophage activation during tuberculosis. Kangling Zhang, et al. Front Immunol. 2024;15:1363938. PMC11008464, F1
Candidate Homo sapiens genes, from OCR of the figure and alias matching: SIRT5, GLS, ME1, MAL, ACY1, CPS1, NAGS, CIT, GOT1, OTC, ASPNAT, OAT, ASS1, ARG1, ASL

Caption: Arginine metabolism and its associated metabolic network in human cells. ACY1, Aminoacylase-1; ARG1, Arginase 1; ASL, Argininosuccinate Lyase; ASNS, Asparagine Synthetase; ASS1, Argininosuccinate Synthase 1, CPS1, Carbamoyl-Phosphate Synthase 1; DDAH, Dimethylarginine Dimethylaminohydrolase; GDH, Glutamate Dehydrogenase; GLS Glutaminase; GOT1, Glutamic-oxaloacetic Transaminase 1; GS, Glutamine Synthetase; ME1, Malic Enzyme 1; NAGS, N-Acetylglutamate Synthase; NAT8, N-Acetyltransferase 8; NAT8L, N-Acetyltransferase 8 Like; iNOS/NOS2:, Inducible Nitric Oxide Synthase/Nitric Oxide Synthase 2; OAT, Ornithine Aminotransferase; ODC, Ornithine Decarboxylase; OTC, Ornithine Transcarbamylas; PRMT, Protein Arginine Methyltransferase; Sirt5, Sirtuin 5. Abbreviation of metabolites, Ac-CoA, Acetyl Coenzyme A; ATP, Adenosine triphosphate; Cit, Citrate; GSA, Glutamyl-γ-semialdehyde; α-KG, α-ketoglutarate; Fum, Fumarate; Mal, Malate; Oaa, Oxaloacetic acid; P5C, Pyrroline-5-carboxylic acid; PLP/B6, Pyridoxal 5’-phosphate/Vitamin B6; Pyr, Pyruvate; R5P, Ribose-5-phosphate; Rme/Rme2, Arginine monomethylation/Arginine dimethylation; Suc, Succinate; PPP, Pentose Phosphate Pathway; TCA, Tricarboxylic acid cycle. For the purpose of emphasis, enzymes and pathways are in blue-outlined box; Sirt5, active action, and NO are in green-outlined box; Sirt5 substrates, NAO, and methylated arginine are in red-outlined box.
